Left side:
- 1-octadecanoyl-sn-glycero-3-phosphate [1-stearoyl-sn-glycero-3-phosphate(2−)]: CHEBI:74565; formula C21H41O7P, charge -2; SMILES CCCCCCCCCCCCCCCCCC(=O)OC[C@@H](O)COP(=O)([O-])[O-]
- (5Z,8Z,11Z,14Z)-eicosatetraenoyl-CoA [arachidonoyl-CoA(4−)]: CHEBI:57368; formula C41H62N7O17P3S, charge -4; SMILES CCCCC/C=C\C/C=C\C/C=C\C/C=C\CCCC(=O)SCCNC(=O)CCNC(=O)[C@H](O)C(C)(C)COP(=O)([O-])OP(=O)([O-])OC[C@H]1O[C@@H](n2cnc3c(N)ncnc32)[C@H](O)[C@@H]1OP(=O)([O-])[O-]
Right side:
- 1-octadecanoyl-2-(5Z,8Z,11Z,14Z-eicosatetraenoyl)-sn-glycero-3-phosphate [1-stearoyl-2-arachidonoyl-sn-glycero-3-phosphate(2−)]: CHEBI:77091; formula C41H71O8P, charge -2; SMILES CCCCC/C=C\C/C=C\C/C=C\C/C=C\CCCC(=O)O[C@H](COC(=O)CCCCCCCCCCCCCCCCC)COP(=O)([O-])[O-]
- CoA [coenzyme A(4−)]: CHEBI:57287; formula C21H32N7O16P3S, charge -4; SMILES CC(C)(COP(=O)([O-])OP(=O)([O-])OC[C@H]1O[C@@H](n2cnc3c(N)ncnc32)[C@H](O)[C@@H]1OP(=O)([O-])[O-])[C@@H](O)C(=O)NCCC(=O)NCCS
Reaction SMILES (left to right): CCCCCCCCCCCCCCCCCC(=O)OC[C@@H](O)COP(=O)([O-])[O-].CCCCC/C=C\C/C=C\C/C=C\C/C=C\CCCC(=O)SCCNC(=O)CCNC(=O)[C@H](O)C(C)(C)COP(=O)([O-])OP(=O)([O-])OC[C@H]1O[C@@H](N2C=NC3=C2N=CN=C3N)[C@H](O)[C@@H]1OP(=O)([O-])[O-]>>CCCCC/C=C\C/C=C\C/C=C\C/C=C\CCCC(=O)O[C@H](COC(=O)CCCCCCCCCCCCCCCCC)COP(=O)([O-])[O-].CC(C)(COP(=O)([O-])OP(=O)([O-])OC[C@H]1O[C@@H](N2C=NC3=C2N=CN=C3N)[C@H](O)[C@@H]1OP(=O)([O-])[O-])[C@@H](O)C(=O)NCCC(=O)NCCS
Status: approved, chemically balanced.

Enzymes curated in Swiss-Prot (3 proteins, 3 organisms):
- Homo sapiens (Human): AGPAT3, 1-acyl-sn-glycerol-3-phosphate acyltransferase gamma (Q9NRZ7; physiological direction left-to-right; experimental; PMID:21173190)
- Mus musculus (Mouse): Agpat3, 1-acyl-sn-glycerol-3-phosphate acyltransferase gamma (Q9D517; physiological direction left-to-right; experimental; PMID:19114731)
- Pongo abelii (Sumatran orangutan) (Pongo pygmaeus abelii): AGPAT3, 1-acyl-sn-glycerol-3-phosphate acyltransferase gamma (Q5RA57; physiological direction left-to-right; by similarity)

Literature: PMID:21173190, PMID:24333445, PMID:19114731

These participants make up RHEA:42588: 1-octadecanoyl-sn-glycero-3-phosphate + (5Z,8Z,11Z,14Z)-eicosatetraenoyl-CoA = 1-octadecanoyl-2-(5Z,8Z,11Z,14Z-eicosatetraenoyl)-sn-glycero-3-phosphate + CoA
Gene Ontology function: GO:0003841 1-acylglycerol-3-phosphate O-acyltransferase activity
Specific form of: a 1-acyl-sn-glycero-3-phosphate + (5Z,8Z,11Z,14Z)-eicosatetraenoyl-CoA = a 1-acyl-2-(5Z,8Z,11Z,14Z)-eicosatetraenoyl-sn-glycero-3-phosphate + CoA (RHEA:37439)
